Organism: Homo sapiens
Source: CORUM
Purification: comigration in non denaturing gel electrophoresis
Reference: PMID 16289576

Subunits (3):
- TGFB3 (transforming growth factor beta 3): Transforming growth factor beta-3 proprotein; 1 copies
- TGFBR1 (transforming growth factor beta receptor 1): TGF-beta receptor type-1; 2 copies
- TGFBR2 (transforming growth factor beta receptor 2): TGF-beta receptor type-2; 2 copies

Complex: TGF-beta receptor II-TGF-beta receptor I-TGF-beta3 complex
TGF-beta receptor I does not bind TGF-beta in the absence of TGF-beta receptor II.
Functions: plasma membrane; transforming growth factor beta receptor signaling pathway
